Pathway figure: Overseas Treatment of Latent Tuberculosis Infection in US–Bound Immigrants
Paper: Overseas Treatment of Latent Tuberculosis Infection in US–Bound Immigrants. Amera Khan, et al. Emerg Infect Dis. 2022 Mar;28(3):582-590. PMC8888219, F1

Caption: Overseas TB medical examination pathway and TB classifications for US immigrant visa applicants and modifications for the Preventing Tuberculosis Overseas Pilot Study, Vietnam, 2018–2019. TB classifications for overseas medical examination outcomes: No TB classification, no TB disease or infection; class A, TB disease (treatment completion required); class B0, completed treatment for TB disease by directly observed therapy supervised by panel physician; class B1, clinical signs, symptoms, or chest radiograph suggestive of TB or known HIV infection but negative sputum smears and culture; class B2, LTBI evaluation. CDC, Centers for Disease Control and Prevention; IGRA, interferon-γ release assay; LFTs, liver function tests; LTBI, latent tuberculosis infection; TB, tuberculosis.
